# Vps34 Complex II
Type: complex
Organism: Homo sapiens
Identifier: SIGNOR-C241
Members: BECN1, PIK3C3, PIK3R4, UVRAG

Curated causal relations that act on it:
BECN1 (Beclin-1) is a component of Vps34 Complex II (complex).
  Evidence (PMID 30397185; in vitro): PtdIns3P recruits specific recognition modules that are common in protein-sorting pathways, such as autophagy and endocytic sorting. It is best characterized in two heterotetramers, complexes I and II. Complex I is composed of VPS34, VPS15, Beclin 1, and autophagy-related gene (ATG)14L, whereas complex II replaces ATG14L with UVRAG.  Complexes I and II are critical for early events in autophagy and endocytic sorting, respectively.

PIK3C3 (Phosphatidylinositol 3-kinase catalytic subunit type 3) is a component of Vps34 Complex II (complex).
  Evidence (PMID 30397185; in vitro): PtdIns3P recruits specific recognition modules that are common in protein-sorting pathways, such as autophagy and endocytic sorting. It is best characterized in two heterotetramers, complexes I and II. Complex I is composed of VPS34, VPS15, Beclin 1, and autophagy-related gene (ATG)14L, whereas complex II replaces ATG14L with UVRAG.  Complexes I and II are critical for early events in autophagy and endocytic sorting, respectively.

PIK3R4 (Phosphoinositide 3-kinase regulatory subunit 4) is a component of Vps34 Complex II (complex).
  Evidence (PMID 30397185; in vitro): PtdIns3P recruits specific recognition modules that are common in protein-sorting pathways, such as autophagy and endocytic sorting. It is best characterized in two heterotetramers, complexes I and II. Complex I is composed of VPS34, VPS15, Beclin 1, and autophagy-related gene (ATG)14L, whereas complex II replaces ATG14L with UVRAG.  Complexes I and II are critical for early events in autophagy and endocytic sorting, respectively.

UVRAG (UV radiation resistance-associated gene protein) is a component of Vps34 Complex II (complex).
  Evidence (PMID 30397185; in vitro): PtdIns3P recruits specific recognition modules that are common in protein-sorting pathways, such as autophagy and endocytic sorting. It is best characterized in two heterotetramers, complexes I and II. Complex I is composed of VPS34, VPS15, Beclin 1, and autophagy-related gene (ATG)14L, whereas complex II replaces ATG14L with UVRAG.  Complexes I and II are critical for early events in autophagy and endocytic sorting, respectively.